CNTROB (centrobin, centriole duplication and spindle assembly protein)
Homo sapiens, PhosphoSitePlus regulatory sites

Protein type: Cell cycle regulation
UniProt: Q8N137

Modified sites with a known effect (4):
- T35 phosphorylation: NQVSSEVtSQLYASL | process: cell motility, inhibited | PMID 23291182
- S36 phosphorylation: QVSSEVTsQLYASLR | process: cell motility, inhibited | PMID 23291182
- S41 phosphorylation: VTSQLYAsLRLSRQA | process: cell motility, inhibited | PMID 23291182
- S45 phosphorylation: LYASLRLsRQAEATA | process: cell motility, inhibited | PMID 23291182
